Regulon: CggR regulon
Organism: Staphylococcus carnosus subsp. carnosus TM300
Source: RegPrecise 3
Regulator type: Transcription factor
Regulation mode: repressor
Size: 6 genes in 1 operons
Method: comparative genomics reconstruction; positions are relative to the first gene's start codon
Biological process: Glycolysis
Effector: Fructose-1,6-diphosphate
Regulator family: SorC
Regulator locus tag: Sca_0423
Regulog: CggR - Staphylococcaceae

Regulated operons:
- cggR-gap-pgk-tpiA-pgm-eno. Site: TTTTGTCCCACCCGGGACTTAA at -77 (score 6.7). Genes: cggR (Sca_0423): Transcriptional regulator of central glycolytic gene, SorC family; gap (Sca_0424): NAD-dependent glyceraldehyde-3-phosphate dehydrogenase (EC 1.2.1.12); pgk (Sca_0425): Phosphoglycerate kinase (EC 2.7.2.3); tpiA (Sca_0426): Triosephosphate isomerase (EC 5.3.1.1); pgm (Sca_0427): 2,3-bisphosphoglycerate-independent phosphoglycerate mutase (EC 5.4.2.1); eno (Sca_0428): Enolase (EC 4.2.1.11).
